Pathway: tocopherol biosynthesis
Organism: Spinacia oleracea (Spinach)

Class: Cofactor biosynthesis

Member: 2-methyl-6-phytyl-1,4-hydroquinone methyltransferase, chloroplastic, UniProt P23525, EC 2.1.1.295
  2-methyl-6-phytyl-1,4-benzene-1,4-diol + S-adenosyl-L-methionine = 2,3-dimethyl-6-phytylbenzene-1,4-diol + S-adenosyl-L-homocysteine + H(+) [RHEA:37979]
  2-methyl-6-(all-trans-nonaprenyl)benzene-1,4-diol + S-adenosyl-L-methionine = plastoquinol-9 + S-adenosyl-L-homocysteine + H(+) [RHEA:37999]
  6-geranylgeranyl-2-methylbenzene-1,4-diol + S-adenosyl-L-methionine = 6-geranylgeranyl-2,3-dimethylbenzene-1,4-diol + S-adenosyl-L-homocysteine + H(+) [RHEA:38007]
  Location: Plastid, chloroplast inner membrane; Single-pass membrane protein
  Function: Involved in a key methylation step in both tocopherols (vitamin E) and plastoquinone synthesis. Catalyzes the conversion of 2-methyl-6-phytyl-1,4-hydroquinone (MPBQ) to 2,3-dimethyl-6-phytyl-1,4-hydroquinone (DMPQ, a substrate for tocopherol cyclase), and 2-methyl-6-solanyl-1,4-benzoquinone (MSBQ) to plastoquinone (By similarity).
